microRNA: rno-miR-27a-5p
Species: Rattus norvegicus
Database: miRTarBase
Content: experimentally tested microRNA to target interactions; genes are those of the organism named

Repressed targets with strong evidence (1):
- Pparg (peroxisome proliferator-activated receptor gamma): Luciferase reporter assay; PMID 27184517
